Pathway: glycolysis
Organism: Streptococcus equi subsp. equi (strain 4047)

Class: Carbohydrate degradation

Sub-pathway: D-glyceraldehyde 3-phosphate and glycerone phosphate from D-glucose
Step 3 of 4: ATP-dependent 6-phosphofructokinase, gene pfkA (SEQ_1011), UniProt C0M8V6, EC 2.7.1.11
  beta-D-fructose 6-phosphate + ATP = beta-D-fructose 1,6-bisphosphate + ADP + H(+) [RHEA:16109]
  Cofactors: Mg(2+)
  Regulation: Allosterically activated by ADP and other diphosphonucleosides, and allosterically inhibited by phosphoenolpyruvate.
  Location: Cytoplasm
  Evidence for the pathway: by sequence model

Sub-pathway: pyruvate from D-glyceraldehyde 3-phosphate
Step 2 of 5: Phosphoglycerate kinase, gene pgk (SEQ_0347), UniProt C0M940, EC 2.7.2.3
  (2R)-3-phosphoglycerate + ATP = (2R)-3-phospho-glyceroyl phosphate + ADP [RHEA:14801]
  Location: Cytoplasm
  Evidence for the pathway: by sequence model
Step 3 of 5: 2,3-bisphosphoglycerate-dependent phosphoglycerate mutase, gene gpmA (SEQ_0656), UniProt C0M8R8, EC 5.4.2.11
  (2R)-2-phosphoglycerate = (2R)-3-phosphoglycerate [RHEA:15901]
  Evidence for the pathway: by sequence model
Step 4 of 5: Enolase, gene eno (SEQ_0898), UniProt C0M6K5, EC 4.2.1.11
  (2R)-2-phosphoglycerate = phosphoenolpyruvate + H2O [RHEA:10164]
  Cofactors: Mg(2+)
  Location: Cytoplasm. Secreted. Cell surface
  Function: Catalyzes the reversible conversion of 2-phosphoglycerate (2-PG) into phosphoenolpyruvate (PEP). It is essential for the degradation of carbohydrates via glycolysis.
  Evidence for the pathway: by sequence model
